OptFlux repository model iVS941: Lipopolysaccharide biosynthesis
Organism: Methanosarcina acetivorans C2A
1 reaction and 2 genes.
The model file names no subsystems; reactions are grouped by the subsystem or pathway that their identifiers have in BiGG, VMH, KEGG or MetaCyc, so a group may be only a fragment of its pathway.

1. UDP 2 3 bis 3 hydroxytetradecanoyl glucosamine diphosphatase
   UDP 2 3 bis 3 hydroxytetradecanoyl glucosamine + H2O <=> UMP + 2 3 Bis 3 hydroxytetradecanoyl beta D glucosaminyl 1 phosphate  (cytosol)
   Genes: MA_RS08330 [MA1602] or MA_RS20815 [MA3990]

Genes: MA_RS08330, MA_RS20815